MNXR115004: enzyme-thiol transhydrogenase (glutathione-disulfide)

Reaction: glutathione disulfide + a xanthine dehydrogenase = a xanthine oxidase + 2 glutathione
Not balanced or not checked.
Compounds:
- glutathione disulfide (MNXM1371191; chebi:58297), C20H30N6O12S2, charge -2, SMILES [NH3+][C@@H](CCC(=O)N[C@@H](CSSC[C@H](NC(=O)CC[C@H]([NH3+])C(=O)[O-])C(=O)NCC(=O)[O-])C(=O)NCC(=O)[O-])C(=O)[O-]
- a xanthine dehydrogenase (MNXM22460; metacycM:Xanthine-dehydrogenases)
- a xanthine oxidase (MNXM22461; metacycM:Xanthine-oxidases)
- glutathione (MNXM490899; chebi:57925), C10H16N3O6S, charge -1, SMILES [NH3+][C@@H](CCC(=O)N[C@@H](CS)C(=O)NCC(=O)[O-])C(=O)[O-]
EC numbers: 1.8.4.7 (enzyme-thiol transhydrogenase (glutathione-disulfide))

The same reaction in each source database:
- MetaCyc 1.8.4.7-RXN: a xanthine dehydrogenase + glutathione disulfide => a xanthine oxidase + 2 glutathione
- ModelSEED rxn17274 (enzyme-thiol transhydrogenase (glutathione-disulfide); 1.8.4.7-RXN.c; [xanthine-dehydrogenase]:glutathione-disulfide S-oxidoreductase; [xanthine-dehydrogenase]:oxidized-glutathione S-oxidoreductase; enzyme-thiol transhydrogenase (oxidized-glutathione); glutathione-dependent thiol:disulfide oxidoreductase; thiol:disulphide oxidoreductase): Oxidized glutathione + Xanthine-dehydrogenases = 2 GSH + Xanthine-oxidases
